# ARF1
Organism: Homo sapiens
Identifier: P84077
Protein name: ADP-ribosylation factor 1

Regulation collected from pathway and interaction resources:
ARFGAP1 (ADP-ribosylation factor GTPase-activating protein 1) inhibits (majority of sources) or activates ARF1 [BioGRID, CA1, HINT, HPRD, SIGNOR, SPIKE, Wang; PMID 19020038, 1010276, 16332543, 9733781, 10102276, 16189514]
CYTH2 (Cytohesin-2) activates ARF1 [Adhesome, CA1, DIP, HINT, HPRD, IntAct, Lit-BM-17, SPIKE, Wang; PMID 10198630, 14654833, 9417041, 8945478, 17563369, 16189514]
ASAP1 (Arf-GAP with SH3 domain, ANK repeat and PH domain-containing protein 1) inhibits ARF1 [Adhesome, HINT, HPRD, SPIKE, Wang; PMID 11773070, 16223492, 16332543]
ASAP2 (Arf-GAP with SH3 domain, ANK repeat and PH domain-containing protein 2) inhibits (majority of sources) or activates ARF1 [Adhesome, HPRD, SIGNOR, Wang; PMID 10022920, 10749932, 11304556]
CYTH1 (Cytohesin-1) activates ARF1 [HPRD, Wang; PMID 10212218, 9653114, 9756891]
ARFGEF2 (Brefeldin A-inhibited guanine nucleotide-exchange protein 2) activates ARF1 [CA1, Wang; PMID 8945477, 8945478]
ARFIP1 (Arfaptin-1) inhibits ARF1 [HINT, HPRD, Wang; PMID 22981988, 9038142]
PICK1 (PRKCA-binding protein) acts on ARF1 [CA1, HPRD, MPPI, PDZBase, SPIKE; PMID 10623590, 16713569]
PLD1 (Phospholipase D1) activates ARF1 [Adhesome, HPRD, Wang; PMID 16054594, 9688545]
ARFGEF1 (Brefeldin A-inhibited guanine nucleotide-exchange protein 1) activates ARF1 [SIGNOR, Wang; PMID 14973189]
CHRM3 (Muscarinic acetylcholine receptor M3) acts on ARF1 [HPRD, Ramilowski2015; PMID 12799371]
GBF1 (Golgi-specific brefeldin A-resistance guanine nucleotide exchange factor 1) activates ARF1 [KEGG-MEDICUS, SIGNOR, Wang; PMID 15616190]
GIT1 (ARF GTPase-activating protein GIT1) inhibits ARF1 [Adhesome; PMID 10896954]
INSR (Insulin receptor) acts on ARF1 [Adhesome, HPRD, MPPI, PhosphoPoint; PMID 9197239]
PSD3 (PH and SEC7 domain-containing protein 3) activates ARF1 [CA1; PMID 11342560]
Signalling regulators without a cited paper, each activates ARF1: ARF6 [KEGG-MEDICUS, Wang]; ARHGEF2 [Cui2007, Wang]; CYTH3, GPLD1, KDR, TAMALIN, VEGFA, YKT6 [Wang]; CYTH4 [KEGG, Wang]
Signalling regulators without a cited paper, each inhibits ARF1: RASA1 [Wang]
AR (Androgen receptor) regulates transcription of ARF1 [HTRIdb; PMID 20610535]
MYC (Myc proto-oncogene protein) induces transcription of ARF1 [DoRothEA-A, HTRI, HTRIdb, JASPAR, RegNetwork, TRED, DoRothEA confidence A; PMID 12695333]
TRIM28 (Transcription intermediary factor 1-beta) regulates transcription of ARF1 [PAZAR; PMID 17542650]
ZBTB2 (Zinc finger and BTB domain-containing protein 2) represses transcription of ARF1 [TRRUST, DoRothEA confidence D; PMID 19380588]
Small molecules without a cited paper, each acts on ARF1: 10184653, 123631, 176870 [CancerDrugsDB]
Binding partners, no direction known: AP1B1 [HINT, HPRD, Lit-BM-17; PMID 11926829, 23415225, 30053425, 36261523, 36269825]; AP1G1 [HPRD, SPIKE; PMID 11926829, 16189514]; AP3D1 [HPRD, SPIKE; PMID 11926829, 16189514]; AP4E1 [HPRD, Lit-BM-17; PMID 11707398]; ARF1 [DIP, HINT, HPRD, Lit-BM-17; PMID 18689681, 30053425, 35046574, 7552752, 7990146, 7990966]; ARFIP2 [HINT, HPRD, IntAct, MPPI, SPIKE; PMID 10623590, 31467278, 35271311, 9038142, 16189514]; ARHGAP21 [HPRD, InnateDB; PMID 15793564, 17347647, 19211056]; COPB1 [BioGRID, HINT, HPRD, Lit-BM-17, SPIKE; PMID 10720466, 10318838, 10921873, 15202998, 16713569]; COPE [HPRD, SPIKE; PMID 10921873, 16189514]; EEF1G [HPRD, SPIKE; PMID 16169070]; GGA1 [BioGRID, HINT, HPRD, Lit-BM-17, SPIKE; PMID 12636914, 11950392, 15143060, 10747089, 21198641, 17145710]; GGA2 [HINT, HPRD, SPIKE; PMID 10747089, 11950392]; GGA3 [BioGRID, HINT, HPRD, Lit-BM-17, SPIKE, Wang; PMID 28100775, 10747089, 11301005, 11950392]; KDELR1 [HPRD, SPIKE, Wang; PMID 11703931, 16189514]; NOA1 [HPRD, SPIKE; PMID 16169070, 17145710]; PLEKHA8 [HPRD, SPIKE; PMID 15107860, 16189514]; PXN [Adhesome, Wang; PMID 9864369]; RALA [HINT, HPRD; PMID 12509462, 9688545]; WBP11 [HPRD, SPIKE; PMID 16169070, 16713569]

Intercellular roles and location: cell surface, cell surface ligand, extracellular, intracellular
NetPath pathways: Thyroid-stimulating hormone (TSH)